Smc2 (MGI:MGI:106067)
GO-CAM causal activity model. Organism: Mus musculus.

Annotated activities:
- Smc2 acts causally upstream of or within meiotic chromosome condensation (occurs in oocyte) [mutant phenotype: PMID 21795393]
- Smc2 acts causally upstream of or within kinetochore organization (occurs in oocyte) [mutant phenotype: PMID 21795393]
- Smc2 acts causally upstream of or within meiotic chromosome segregation (occurs in oocyte) [mutant phenotype: PMID 21795393]
Other statements:
- Smc2 (located in condensed chromosome (part of oocyte)) [direct assay: PMID 21795393]
- Smc2 (part of condensin complex (part of oocyte)) [direct assay: PMID 21795393]